MNXR198635: quinol monooxygenase (menaquinol 8)

Reaction: 2 superoxide + menaquinone-8 + 2 H(+) = menaquinol-8 + 2 O2
Mass and charge balanced.
Compounds:
- superoxide (MNXM1107906; chebi:18421), O2, charge -1, SMILES [O][O-]
- menaquinone-8 (MNXM1370054; chebi:44027), C51H72O2, charge 0, SMILES CC(C)=CCC/C(C)=C/CC/C(C)=C/CC/C(C)=C/CC/C(C)=C/CC/C(C)=C/CC/C(C)=C/CC/C(C)=C/CC1=C(C)C(=O)C2=C(C=CC=C2)C1=O
- H(+) (MNXM1; mnx:PROTON), H, charge 1, SMILES [H+]
- menaquinol-8 (MNXM1368770; chebi:61684), C51H74O2, charge 0, SMILES CC(C)=CCC/C(C)=C/CC/C(C)=C/CC/C(C)=C/CC/C(C)=C/CC/C(C)=C/CC/C(C)=C/CC/C(C)=C/CC1=C(C)C(O)=C2C=CC=CC2=C1O
- O2 (MNXM735438; chebi:15379), O2, charge 0, SMILES O=O

The same reaction in each source database:
- Rhea 29183: menaquinol-8 + 2 O2 = 2 superoxide + menaquinone-8 + 2 H(+)
- ModelSEED rxn09220 (quinol monooxygenase (menaquinol 8); QMO3): 2 O2 + Menaquinol 8 = 2 H+ + 2 O2- + Menaquinone 8
